1,6-anhydro-N-acetylmuramate degradation in Xanthomonas citri pv. citri (strain 306)

Class: Amino-sugar metabolism

Member: Anhydro-N-acetylmuramic acid kinase, gene anmK (XAC3899), UniProt Q8PFS9, EC 2.7.1.170
  1,6-anhydro-N-acetyl-beta-muramate + ATP + H2O = N-acetyl-D-muramate 6-phosphate + ADP + H(+) [RHEA:24952]
  Evidence for the pathway: by sequence model
